D-tryptophan N-acetyltransferase
Rhea reaction RHEA:10060

Enzyme classification: EC 2.3.1.34, D-tryptophan N-acetyltransferase
Equation: D-tryptophan + acetyl-CoA = N-acetyl-D-tryptophan + CoA + H(+)
Left side:
- D-tryptophan [D-tryptophan zwitterion]: CHEBI:57719; formula C11H12N2O2, charge 0; SMILES [NH3+][C@H](Cc1c[nH]c2ccccc12)C(=O)[O-]
- acetyl-CoA [acetyl-CoA(4−)]: CHEBI:57288; formula C23H34N7O17P3S, charge -4; SMILES CC(=O)SCCNC(=O)CCNC(=O)[C@H](O)C(C)(C)COP(=O)([O-])OP(=O)([O-])OC[C@H]1O[C@@H](n2cnc3c(N)ncnc32)[C@H](O)[C@@H]1OP(=O)([O-])[O-]
Right side:
- N-acetyl-D-tryptophan [N-acetyl-D-tryptophanate]: CHEBI:57877; formula C13H13N2O3, charge -1; SMILES CC(=O)N[C@H](Cc1c[nH]c2ccccc12)C(=O)[O-]
- CoA [coenzyme A(4−)]: CHEBI:57287; formula C21H32N7O16P3S, charge -4; SMILES CC(C)(COP(=O)([O-])OP(=O)([O-])OC[C@H]1O[C@@H](n2cnc3c(N)ncnc32)[C@H](O)[C@@H]1OP(=O)([O-])[O-])[C@@H](O)C(=O)NCCC(=O)NCCS
- H(+) [hydron]: CHEBI:15378; formula H, charge 1; SMILES [H+]
Reaction SMILES (left to right): [NH3+][C@H](CC1=CNC2=C1C=CC=C2)C(=O)[O-].CC(=O)SCCNC(=O)CCNC(=O)[C@H](O)C(C)(C)COP(=O)([O-])OP(=O)([O-])OC[C@H]1O[C@@H](N2C=NC3=C2N=CN=C3N)[C@H](O)[C@@H]1OP(=O)([O-])[O-]>>CC(=O)N[C@H](C/C1=C/NC2=C1C=CC=C2)C(=O)[O-].CC(C)(COP(=O)([O-])OP(=O)([O-])OC[C@H]1O[C@@H](N2C=NC3=C2N=CN=C3N)[C@H](O)[C@@H]1OP(=O)([O-])[O-])[C@@H](O)C(=O)NCCC(=O)NCCS.[H+]
Status: approved, chemically balanced.
Gene Ontology function: GO:0047835 D-tryptophan N-acetyltransferase activity
Cross-references: MetaCyc D-TRYPTOPHAN-N-ACETYLTRANSFERASE-RXN; KEGG R02481
Comment: Published in: Zenk, M.H. and Schmitt, J. Enzymatische Acetylierung von D-Tryptophan. Naturwissenschaften 51 (1964) 510–511. DOI:10.1007/BF00632216
Specific form of: a D-alpha-amino acid + acetyl-CoA = an N-acetyl-D-amino acid + CoA + H(+) (RHEA:20704)

Enzymes curated in Swiss-Prot (1 proteins, 1 organisms):
- Saccharomyces cerevisiae (strain ATCC 204508 / S288c) (Baker's yeast): HPA3, D-amino-acid N-acetyltransferase HPA3 (P39979; experimental; PMID:15375647, PMID:5847960)

Literature: PMID:15375647
